OptFlux repository model iBP722: Glycine, serine, alanine, and threonine metabolism
Organism: an organism that the file does not name
1 reaction and 1 gene.
The model file names no subsystems; reactions are grouped by the subsystem or pathway that their identifiers have in BiGG, VMH, KEGG or MetaCyc, so a group may be only a fragment of its pathway.

1. L-Homoserine:NAD+ oxidoreductase (HSDx), EC 1.1.1.3
   NADH + L-Aspartate 4-semialdehyde + H+ → NAD+ + L-Homoserine  (cytosol)
   Genes: Asuc_0801